transposase
KEGG ortholog K07488

[Functional classification]
* KEGG Orthology (KO) > Not Included in Pathway or Brite > Unclassified: genetic information processing > Replication and repair

[Cross-references]
* COG: COG3676
